Thiamine diphosphate biosynthesis in Chromobacterium violaceum (strain ATCC 12472 / DSM 30191 / JCM 1249 / CCUG 213 / NBRC 12614 / NCIMB 9131 / NCTC 9757 / MK)

Class: Cofactor biosynthesis

Member: Phosphomethylpyrimidine synthase, gene thiC (CV_0235), UniProt Q7P1H8, EC 4.1.99.17
  5-amino-1-(5-phospho-beta-D-ribosyl)imidazole + S-adenosyl-L-methionine = 4-amino-2-methyl-5-(phosphooxymethyl)pyrimidine + CO + 5'-deoxyadenosine + formate + L-methionine + 3 H(+) [RHEA:24840]
  Cofactors: [4Fe-4S] cluster
  Function: Catalyzes the synthesis of the hydroxymethylpyrimidine phosphate (HMP-P) moiety of thiamine from aminoimidazole ribotide (AIR) in a radical S-adenosyl-L-methionine (SAM)-dependent reaction.
  Evidence for the pathway: by sequence model
Member: Thiazole synthase, gene thiG (CV_3766), UniProt Q7NRL4, EC 2.8.1.10
  [ThiS sulfur-carrier protein]-C-terminal-Gly-aminoethanethioate + 2-iminoacetate + 1-deoxy-D-xylulose 5-phosphate = [ThiS sulfur-carrier protein]-C-terminal Gly-Gly + 2-[(2R,5Z)-2-carboxy-4-methylthiazol-5(2H)-ylidene]ethyl phosphate + 2 H2O + H(+) [RHEA:26297]
  Location: Cytoplasm
  Function: Catalyzes the rearrangement of 1-deoxy-D-xylulose 5-phosphate (DXP) to produce the thiazole phosphate moiety of thiamine. Sulfur is provided by the thiocarboxylate moiety of the carrier protein ThiS. In vitro, sulfur can be provided by H(2)S.
  Evidence for the pathway: by sequence model

Sub-pathway: thiamine phosphate from 4-amino-2-methyl-5-diphosphomethylpyrimidine and 4-methyl-5-(2-phosphoethyl)-thiazole
Step 1 of 1: Thiamine-phosphate synthase, gene thiE (CV_0150), UniProt Q7P1R3, EC 2.5.1.3
  2-[(2R,5Z)-2-carboxy-4-methylthiazol-5(2H)-ylidene]ethyl phosphate + 4-amino-2-methyl-5-(diphosphooxymethyl)pyrimidine + 2 H(+) = thiamine phosphate + CO2 + diphosphate [RHEA:47844]
  2-(2-carboxy-4-methylthiazol-5-yl)ethyl phosphate + 4-amino-2-methyl-5-(diphosphooxymethyl)pyrimidine + 2 H(+) = thiamine phosphate + CO2 + diphosphate [RHEA:47848]
  4-methyl-5-(2-phosphooxyethyl)-thiazole + 4-amino-2-methyl-5-(diphosphooxymethyl)pyrimidine + H(+) = thiamine phosphate + diphosphate [RHEA:22328]
  Cofactors: Mg(2+)
  Function: Condenses 4-methyl-5-(beta-hydroxyethyl)thiazole monophosphate (THZ-P) and 2-methyl-4-amino-5-hydroxymethyl pyrimidine pyrophosphate (HMP-PP) to form thiamine monophosphate (TMP).
  Evidence for the pathway: by sequence model
